Type: protein
Organism: Homo sapiens

Curated causal relations that act on it:
1. OPTN (Optineurin) increases the expression of [this protein] by transcriptional regulation (indirect).
  Evidence (PMID 22194658; Mus musculus; same result in PC12 cell): SiRNA effectively downregulated optineurin expression in RGC-5 and PC12 stable transfected cells. Optineurin siRNA significantly inhibited cell growth and increased apoptosis in RGC-5 and PC12 cells. Microarray analysis identified 112 differentially expressed genes in optineurin siRNA transfected RGC-5 cells. Quantitative real-time PCR and western blot confirmed that the expression of brain-derived neurotrophic factor (Bdnf), neurotrophin-3(Ntf3), synaptosomal-associated protein 25(Snap25), and neurofilament, light polypeptide([this protein]) was significantly downregulated in RGC-5 and PC12 cells transfected with optineurin siRNA.
2. 14-3-3 (protein family: YWHAQ, YWHAB, SFN, YWHAG, YWHAE, YWHAZ, YWHAH) down-regulates the activity of [this protein] by binding.
  Evidence (PMID 23230147; Homo sapiens; inferred from 70% family members): These results suggest the important role of 14-3-3 in the dynamic regulation of NF-L assembly, and in the capacity to prevent the formation of NF-L aggregates. all seven isoforms specifically interacted with NF-L, but not NF-M or NF-H. specific interaction of 14-3-3 proteins with phosphorylated NF-L subunits also indicated the role of 14-3-3 and NF-L phosphorylation in the disassembly of neurofilaments. What is more, binding of 14-3-3 to phosphorylated NF-L subunits may prevent the dephosphorylation of these subunits by phosphatases, maintaining the hyperphosphorylation state of the subunits, which facilitates the disassembly of neurofilaments.
3. YWHAB (14-3-3 protein beta/alpha) down-regulates the activity of [this protein] by binding.
  Evidence (PMID 23230147; Homo sapiens): These results suggest the important role of 14-3-3 in the dynamic regulation of NF-L assembly, and in the capacity to prevent the formation of NF-L aggregates. all seven isoforms specifically interacted with NF-L, but not NF-M or NF-H. specific interaction of 14-3-3 proteins with phosphorylated NF-L subunits also indicated the role of 14-3-3 and NF-L phosphorylation in the disassembly of neurofilaments. What is more, binding of 14-3-3 to phosphorylated NF-L subunits may prevent the dephosphorylation of these subunits by phosphatases, maintaining the hyperphosphorylation state of the subunits, which facilitates the disassembly of neurofilaments.
4. YWHAE (14-3-3 protein epsilon) down-regulates the activity of [this protein] by binding.
  Evidence (PMID 23230147; Homo sapiens): These results suggest the important role of 14-3-3 in the dynamic regulation of NF-L assembly, and in the capacity to prevent the formation of NF-L aggregates. all seven isoforms specifically interacted with NF-L, but not NF-M or NF-H. specific interaction of 14-3-3 proteins with phosphorylated NF-L subunits also indicated the role of 14-3-3 and NF-L phosphorylation in the disassembly of neurofilaments. What is more, binding of 14-3-3 to phosphorylated NF-L subunits may prevent the dephosphorylation of these subunits by phosphatases, maintaining the hyperphosphorylation state of the subunits, which facilitates the disassembly of neurofilaments.
5. YWHAG (14-3-3 protein gamma) down-regulates the activity of [this protein] by binding.
  Evidence (PMID 23230147; Homo sapiens): These results suggest the important role of 14-3-3 in the dynamic regulation of NF-L assembly, and in the capacity to prevent the formation of NF-L aggregates. all seven isoforms specifically interacted with NF-L, but not NF-M or NF-H. specific interaction of 14-3-3 proteins with phosphorylated NF-L subunits also indicated the role of 14-3-3 and NF-L phosphorylation in the disassembly of neurofilaments. What is more, binding of 14-3-3 to phosphorylated NF-L subunits may prevent the dephosphorylation of these subunits by phosphatases, maintaining the hyperphosphorylation state of the subunits, which facilitates the disassembly of neurofilaments.
6. YWHAQ (14-3-3 protein theta) down-regulates the activity of [this protein] by binding.
  Evidence (PMID 23230147; Homo sapiens): These results suggest the important role of 14-3-3 in the dynamic regulation of NF-L assembly, and in the capacity to prevent the formation of NF-L aggregates. all seven isoforms specifically interacted with NF-L, but not NF-M or NF-H. specific interaction of 14-3-3 proteins with phosphorylated NF-L subunits also indicated the role of 14-3-3 and NF-L phosphorylation in the disassembly of neurofilaments. What is more, binding of 14-3-3 to phosphorylated NF-L subunits may prevent the dephosphorylation of these subunits by phosphatases, maintaining the hyperphosphorylation state of the subunits, which facilitates the disassembly of neurofilaments.
7. YWHAZ (14-3-3 protein zeta/delta) down-regulates the activity of [this protein] by binding.
  Evidence (PMID 23230147; Homo sapiens): These results suggest the important role of 14-3-3 in the dynamic regulation of NF-L assembly, and in the capacity to prevent the formation of NF-L aggregates. all seven isoforms specifically interacted with NF-L, but not NF-M or NF-H. specific interaction of 14-3-3 proteins with phosphorylated NF-L subunits also indicated the role of 14-3-3 and NF-L phosphorylation in the disassembly of neurofilaments. What is more, binding of 14-3-3 to phosphorylated NF-L subunits may prevent the dephosphorylation of these subunits by phosphatases, maintaining the hyperphosphorylation state of the subunits, which facilitates the disassembly of neurofilaments.
8. PRKACA (cAMP-dependent protein kinase catalytic subunit alpha) down-regulates the activity of [this protein] by phosphorylation.
  Evidence (PMID 8019002; Homo sapiens): Phosphorylation of neurofilament-L protein (NF-L) by the catalytic subunit of cAMP-dependent protein kinase (A-kinase) inhibits the reassembly of NF-L and disassembles filamentous NF-L.
9. TRIM2 (Tripartite motif-containing protein 2) destabilizes [this protein] by ubiquitination.
  Evidence (PMID 18687884; Homo sapiens, HeLa cell): Here, we show that TRIM RING finger protein TRIM2, highly expressed in the nervous system, is an UbcH5a-dependent ubiquitin ligase. We further demonstrate that TRIM2 binds to neurofilament light subunit (NF-L) and regulates NF-L ubiquitination.

Regulated entity: NEFL
Identifier: P07196
Protein name: Neurofilament light polypeptide